# References for The Francisella Siderophore Transporter (FST) Family (TC 9.A.51)

Ramakrishnan, G., A. Meeker, and B. Dragulev. (2008). fslE is necessary for siderophore-mediated iron acquisition in Francisella tularensis Schu S4. J. Bacteriol. 190: 5353-5361.